STT3A: pathway-derived functional interactions
Reactome functional interaction network. Organism: Homo sapiens.

- STT3A is functionally linked, without direction, to [same complex] DAD1, DDOST, OST4, OSTC, RPN1, RPN2, TMEM258.